D-Tagatose and Galactitol Utilization (SEED subsystem)

Functional roles, each with the reactions it catalyses.

6-phosphofructokinase (EC 2.7.1.11)
  ATP + D-fructose-6-phosphate <=> ADP + H+ + D-fructose-1,6-bisphosphate (rxn00545)
  ATP + Sedoheptulose7-phosphate <=> ADP + H+ + Sedoheptulose 1,7-bisphosphate (rxn01343)
  ATP + D-Tagatose 6-phosphate <=> ADP + H+ + D-Tagatose 1,6-biphosphate (rxn02314)
Tagatose-6-phosphate kinase (EC 2.7.1.144)
  ATP + D-fructose-1-phosphate <=> ADP + H+ + D-fructose-1,6-bisphosphate (rxn01492)
  ATP + D-Tagatose 6-phosphate <=> ADP + H+ + D-Tagatose 1,6-biphosphate (rxn02314)
PTS system, galactitol-specific IIA component (EC 2.7.1.69)
  Phosphoenolpyruvate [inside] + Dulcose [outside] <=> Pyruvate [inside] + Galactitol 1-phosphate [inside] (rxn05567)
PTS system, galactitol-specific IIB component (EC 2.7.1.69)
  Phosphoenolpyruvate [inside] + Dulcose [outside] <=> Pyruvate [inside] + Galactitol 1-phosphate [inside] (rxn05567)
PTS system, galactitol-specific IIC component (EC 2.7.1.69)
  Phosphoenolpyruvate [inside] + Dulcose [outside] <=> Pyruvate [inside] + Galactitol 1-phosphate [inside] (rxn05567)
Galactitol-1-phosphate 5-dehydrogenase (EC 1.1.1.251)
  NAD + Galactitol 1-phosphate <=> NADH + H+ + D-Tagatose 6-phosphate (rxn03856)

Class: Carbohydrates > Monosaccharides